Vetispiradiene (cpd08924) in ModelSEED biochemistry

formula C15H24, charge 0, mass 204.0; SMILES C=C(C)[C@H]1CC[C@]2(C1)C(C)=CCC[C@H]2C; InChIKey WEZDOYDDKIHCLM-ILXRZTDVSA-N

Synonyms: (-)-Premnaspirodiene; (-)-Vetispiradiene; (-)-vetispiradiene; (2S,5S,10R)-6,10-dimethyl-2-(prop-1-en-2-yl)spiro[4.5]dec-6-ene

KEGG C12142; MetaCyc CPD-4703

Formed in:
- Farnesyldiphosphate => PPi + Vetispiradiene (rxn04379, EC 4.2.3.21)
Consumed in:
- NADPH + O2 + H+ + Vetispiradiene => H2O + NADP + Solavetivol (rxn16420, EC 1.14.13.121)
- 2 NADPH + 2 O2 + 2 H+ + Vetispiradiene => 3 H2O + 2 NADP + Solavetivone (rxn23644, EC 1.14.13.121)
- O2 + Vetispiradiene + Reduced flavin <=> H2O + H+ + Flavin + Solavetivol (rxn42160)
- 2 O2 + Vetispiradiene + 2 Reduced flavin <=> 3 H2O + 2 H+ + Solavetivone + 2 Flavin (rxn42573, EC 1.14.14.151)